MNXR172246: 9beta-pimara-7,15-diene,NADPH:oxygen 19-oxidoreductase

Reaction: 9beta-pimara-7,15-diene + 2 H(+) + 3 O2 + 3 NADPH = 9beta-pimara-7,15-dien-19-oate + 3 NADP(+) + 4 H2O
Mass and charge balanced.
EC numbers: 1.14.13.144 (Transferred entry: 1.14.14.111); 1.14.14.111 (9beta-pimara-7,15-diene oxidase)

The same reaction in each source database:
- SABIO-RK 14363: 3 NADPH + 3 O2 + 9beta-Pimara-7,15-diene = 4 H2O + 3 NADP+ + 9beta-Pimara-7,15-dien-19-oate
- ModelSEED rxn16706 (9beta-pimara-7,15-diene,NADPH:oxygen 19-oxidoreductase; 9beta-pimara-7,15-diene oxidase; R09865): 3 NADPH + 3 O2 + 2 H+ + 9beta-Pimara-7,15-diene = 4 H2O + 3 NADP + 9beta-Pimara-7,15-dien-19-oate
